Torres2019 - Contextualized P. pastoris GSMM under glucose growth and various oxygenation levels (BioModels MODEL1910040001): Citric Acid Cycle
Organism: Komagataella pastoris
24 reactions and 19 genes.

reaction | equation | compartment | EC | gene rule | PMID
Itaconate--CoA ligase (ADP-forming), mitochondrial | ATP + CoA + Itaconate ⇌ Phosphate + ADP + Itaconyl-CoA | mitochondria | 6.2.1.5 | COBRAProtein216 and COBRAProtein217 | -
succinate dehydrogenase (ubiquinone-6), mitochondrial | Ubiquinone-6 + Succinate ⇌ Ubiquinol-6 + Fumarate | mitochondria | 1.3.5.1 | COBRAProtein258 and COBRAProtein259 and COBRAProtein257 and COBRAProtein260 | -
fumarase, mitochondrial | H2O + Fumarate ⇌ L-Malate | mitochondria | 4.2.1.2 | COBRAProtein774 | -
malate dehydrogenase, mitochondrial | NAD+ + L-Malate → H+ + NADH + Oxaloacetate | mitochondria | 1.1.1.37 | COBRAProtein843 | -
citrate synthase | H2O + Acetyl-CoA + Oxaloacetate → H+ + CoA + Citrate | mitochondria | 2.3.3.1 | COBRAProtein732 | -
Aconitate hydratase | Citrate → Isocitrate | mitochondria | 4.2.1.3 | COBRAProtein647 or COBRAProtein648 | -
Isocitrate dehydrogenase (NAD+) | NAD+ + Isocitrate → CO2 + NADH + 2-Oxoglutarate | mitochondria | 1.1.1.41 | COBRAProtein207 and COBRAProtein208 | -
oxoglutarate dehydrogenase (lipoamide) | H+ + 2-Oxoglutarate + Lipoamide → CO2 + S-Succinyldihydrolipoamide | mitochondria | 1.2.4.2 | COBRAProtein126 or COBRAProtein127 or COBRAProtein125 | -
oxoglutarate dehydrogenase (dihydrolipoamide S-succinyltransferase) | CoA + S-Succinyldihydrolipoamide → Succinyl-CoA + Dihydrolipoamide | mitochondria | 2.3.1.61 | COBRAProtein126 or COBRAProtein127 or COBRAProtein125 | -
Succinate--CoA ligase (ADP-forming) | ATP + CoA + Succinate ⇌ Phosphate + ADP + Succinyl-CoA | mitochondria | 6.2.1.4 | COBRAProtein216 and COBRAProtein217 | -
2-Oxogluterate dehydrogenase | 5 H+ + Thiamine diphosphate + 2-Oxoglutarate → CO2 + 3-Carboxy-1-hydroxypropyl-ThPP | mitochondria | 1.2.4.2 | COBRAProtein126 | -
2-Oxogluterate dehydrogenase | 3-Carboxy-1-hydroxypropyl-ThPP + Lipoamide → 4 H+ + Thiamine diphosphate + S-Succinyldihydrolipoamide | mitochondria | 1.2.4.2 | COBRAProtein126 | -
Isocitrate dehydrogenase (NADP+) | NADP + Isocitrate → CO2 + NADPH + 2-Oxoglutarate | mitochondria | 1.1.1.42 | COBRAProtein209 | -
Isocitrate:NADP+ oxidoreductase | NAD+ + Isocitrate → H+ + NADH + Oxalosuccinate | mitochondria | 1.1.1.42 | COBRAProtein207 and COBRAProtein208 | -
oxalosuccinate carboxy-lyase (2-oxoglutarate-forming) | H+ + Oxalosuccinate → CO2 + 2-Oxoglutarate | mitochondria | 1.1.1.42 | COBRAProtein207 and COBRAProtein208 | -
aconitase | Citrate → Isocitrate | cytosol | 4.2.1.3 | COBRAProtein647 | -
Isocitrate:NADP+ oxidoreductase | NADP + Isocitrate → H+ + NADPH + Oxalosuccinate | cytosol | 1.1.1.42 | COBRAProtein210 and COBRAProtein209 | -
oxalosuccinate carboxy-lyase (2-oxoglutarate-forming) | H+ + Oxalosuccinate → CO2 + 2-Oxoglutarate | cytosol | 1.1.1.42 | COBRAProtein210 and COBRAProtein209 | -
isocitrate dehydrogenase (NADP) | NADP + Isocitrate → CO2 + 2-Oxoglutarate + NADPH | cytosol | 1.1.1.42 | COBRAProtein210 | -
citrate synthase | H2O + Acetyl-CoA + Oxaloacetate → CoA + H+ + Citrate | peroxisome | 2.3.3.1 | COBRAProtein732 | - Closed in the default model.
aconitase | Citrate → Isocitrate | peroxisome | 4.2.1.3 | - | -
Isocitrate dehydrogenase (NADP+) | Isocitrate + NADP → 2-Oxoglutarate + NADPH + CO2 | peroxisome | 1.1.1.42 | COBRAProtein210 | -
fumarase | H2O + Fumarate ⇌ L-Malate | cytosol | 4.2.1.2 | COBRAProtein774 | -
malate dehydrogenase | NAD+ + L-Malate → H+ + NADH + Oxaloacetate | cytosol | 1.1.1.37 | COBRAProtein842 | -

Genes: COBRAProtein126, COBRAProtein127, COBRAProtein125, COBRAProtein207, COBRAProtein208, COBRAProtein209, COBRAProtein210, COBRAProtein216, COBRAProtein217, COBRAProtein258, COBRAProtein259, COBRAProtein257, COBRAProtein260, COBRAProtein647, COBRAProtein648, COBRAProtein732, COBRAProtein774, COBRAProtein842, COBRAProtein843